# (Glc)2 (Cer)1
KEGG glycan G09363

Properties:
  Mass: 324.3 (Cer)
  Composition: (Glc)2 (Cer)1

Cross-references:
  CCSD
  GlyTouCan: G84824ZO
  JCGGDB: JCGG-STR018077
